Text mining of the figure suggests these Homo sapiens genes: CGAS, TBK1, IRF3, IRF7, ZCCHC3, TRAF6, OTUD5, CSK, TRIM9

Caption: Strategies of cGAS-STING signaling pathway activation and virus evasion during herpesvirus infections. Black letters represent herpesviruses. Red letters indicate the proteins of these viruses. Green letters indicate cellular proteins that favor cGAS-STING signaling pathway activation.
Paper: Insights on the cGAS-STING Signaling Pathway During Herpesvirus Infections. Lishuang Deng, et al. Front Immunol. 2022;13:931885. PMC9284214, F2
Pathway figure: Insights on the cGAS-STING Signaling Pathway During Herpesvirus Infections
